EC 3.4.21.19: glutamyl endopeptidase (BRENDA) (part 3 of 3)
Reaction: Preferential cleavage: Glu-/-, Asp-/-

Schmidtchen, A.; Pasupuleti, M.; Moergelin, M.; Davoudi, M.; Alenfall, J.; Chalupka, A.; Malmsten, M. Boosting antimicrobial peptides by hydrophobic oligopeptide end tags (2009), J. Biol. Chem., 284, 17584-17594.
Organisms: Staphylococcus aureus
Protein: strain ATCC 29213
Inhibitors (-): tagged peptide GKH17 (i.e. GKHKNKGKKNGKHNGWK,an antimicrobial peptide, derived from kininogen boosted through end tagging with hydrophobic oligopeptide stretches. Tagging results in enhanced killing of Gram-positive Staphylococcus aureus. Microbicidal potency increases with tag length, also in plasma, and is larger for Trp and Phe stretches than for aliphatic ones, overview); tagged peptide HKH17 (i.e. HKHGHGHGKHKNKGKKN,an antimicrobial peptide, derived from kininogen boosted through end tagging with hydrophobic oligopeptide stretches. Tagging results in enhanced killing of Gram-positive Staphylococcus aureus. Microbicidal potency increases with tag length, also in plasma, and is larger for Trp and Phe stretches than for aliphatic ones, overview)
pH optimum: 7.4 (assay at)
Temperature optimum: 37 °C (assay at)
Names used: V8 proteinase

Kwak, Y.K.; Hoegbom, M.; Colque-Navarro, P.; Moellby, R.; Vecsey-Semjen, B. Biological relevance of natural alpha-toxin fragments from Staphylococcus aureus (2010), J. Membr. Biol., 233, 93-103.
Organisms: Staphylococcus aureus, Staphylococcus aureus Wood 46
Substrates and products: pore-forming alpha-toxin + H2O -> pore-forming alpha-toxin peptide fragments (limited proteolysis with V8 protease; product: product identification, eight or more fragments are produced by V8 treatment, cleavage pattern, overview) [Staphylococcus aureus, Staphylococcus aureus Wood 46]
Localisation: extracellular (the enzyme is secreted) [Staphylococcus aureus]
pH optimum: 7.4 (assay at) [Staphylococcus aureus]
Temperature optimum: 37 °C (assay at) [Staphylococcus aureus]
Names used: V8 protease [Staphylococcus aureus]

Boudier, C.; Klymchenko, A.S.; Mely, Y.; Follenius-Wund, A. Local environment perturbations in alpha1-antitrypsin monitored by a ratiometric fluorescent label (2009), Photochem. Photobiol. Sci., 8, 814-821.
Organisms: Staphylococcus aureus
Substrates and products: alpha1-antitrypsin + H2O -> ? (6-bromomethyl-2-(2-furanyl)-3-hydroxychromone-labeled substrate, V8 proteinase-induced cleavage of the reactive center loop does not generate any significant change in the Cys-232 region, but inactivates the anti-PPE property of the substrate, interaction analysis, overview)
Source tissue: commercial preparation
pH optimum: 7.4 (assay at)
Temperature optimum: 25 °C (assay at)
Names used: endoproteinase Glu-C; V8 proteinase

Mateos, A.; Girardet, J.M.; Molle, D.; Corbier, C.; Gaillard, J.L.; Miclo, L. Identification of phosphorylation sites of equine beta-casein isoforms (2010), Rapid Commun. Mass Spectrom., 24, 1533-1542.
Organisms: Staphylococcus aureus, Staphylococcus aureus V8
Substrates and products: equine beta-casein + H2O -> equine beta-casein peptide fragments (different isoforms; product: product analysis by mass spectrometry, overview) [Staphylococcus aureus, Staphylococcus aureus V8]
pH optimum: 7.8 (assay at) [Staphylococcus aureus]
Temperature optimum: 25 °C (assay at) [Staphylococcus aureus]
Names used: endoproteinase Glu-C [Staphylococcus aureus]; V8 protease [Staphylococcus aureus]

Ono, T.; Ohara-Nemoto, Y.; Shimoyama, Y.; Okawara, H.; Kobayakawa, T.; Baba, T.T.; Kimura, S.; Nemoto, T.K. Amino acid residues modulating the activities of staphylococcal glutamyl endopeptidases (2010), Biol. Chem., 391, 1221-1232.
Organisms: Staphylococcus aureus, Staphylococcus aureus ATCC 25923, Staphylococcus caprae, Staphylococcus caprae GTC 378, Staphylococcus cohnii subsp. cohnii, Staphylococcus cohnii subsp. cohnii GTC 248, Staphylococcus epidermidis, Staphylococcus epidermidis ATCC 14990, Staphylococcus saprophyticus, Staphylococcus warneri, Staphylococcus warneri JCM 2415
Activators (+): Thermolysin [Staphylococcus aureus]; thermolysin v8 [Staphylococcus saprophyticus]
Inhibitors (-): 4-(2-aminoethyl)benzenesulfonyl fluoride [Staphylococcus caprae, Staphylococcus cohnii subsp. cohnii]; diisopropyl fluorophosphate [Staphylococcus caprae, Staphylococcus cohnii subsp. cohnii]; tosyl-L-phenylalanine chloromethyl ketone (0.1 mg/ml), tosyl-L-lysine chloromethyl ketone (50 mg/ml), phenylmethylsulfonyl fluoride (1 mM), aprotinin (0.2 units/ml), leupeptin (0.1 mg/ml), pepstatin (0.01 mg/ml), and dithiothreitol (5 mM) do not inhibit the enzyme activity [Staphylococcus caprae, Staphylococcus cohnii subsp. cohnii]
Variants: N190H/Y192H/S169A (the specific activity of the mutant is 4.5fold increased from that of the wild type enzyme. The mutant potently hydrolyzes LLE-7-amido-4-methylcomarin) [Staphylococcus epidermidis]
pH optimum: 7.5 [Staphylococcus aureus, Staphylococcus epidermidis, Staphylococcus saprophyticus, Staphylococcus warneri, Staphylococcus cohnii subsp. cohnii, Staphylococcus caprae]
Cloning: expressed in Escherichia coli [Staphylococcus cohnii subsp. cohnii, Staphylococcus caprae]
Purification: Talon affinity column chromatography [Staphylococcus cohnii subsp. cohnii, Staphylococcus caprae]
Names used: GluScoh [Staphylococcus cohnii subsp. cohnii]; GluScpr [Staphylococcus caprae]; GluSE [Staphylococcus epidermidis]; GluSsap [Staphylococcus saprophyticus]; GluV8 [Staphylococcus aureus]

Park, J.W.; Park, J.E.; Park, J.K.; Lee, J.S. Purification and biochemical characterization of a novel glutamyl endopeptidase secreted by a clinical isolate of Staphylococcus aureus (2011), Int. J. Mol. Med., 27, 637-645.
Organisms: Staphylococcus aureus, Staphylococcus aureus C-66
Natural substrates and products: prothrombin + H2O -> ? (the enzyme preferentially cleaves peptide bonds at the carboxyl sides of glutamate residues in prothrombin) [Staphylococcus aureus, Staphylococcus aureus C-66]
Substrates and products: L-Phe-L-Leu-L-Glu-4-nitroanilide + H2O -> L-Phe-L-Leu-L-Glu + 4-nitroaniline (i.e. L-2135) [Staphylococcus aureus, Staphylococcus aureus C-66]
Inhibitors (-): diisopropyl fluorophosphate [Staphylococcus aureus]
KM: 1.48 mM for L-Phe-L-Leu-L-Glu-4-nitroanilide (pH and temperature not specified in the publication) [Staphylococcus aureus]
kcat: 44.4 s-1 for L-Phe-L-Leu-L-Glu-4-nitroanilide (pH and temperature not specified in the publication) [Staphylococcus aureus]
kcat/KM: 30 mM-1 s-1 for L-Phe-L-Leu-L-Glu-4-nitroanilide (pH and temperature not specified in the publication) [Staphylococcus aureus]
pH range: 6-8.5 [Staphylococcus aureus]
Temperature optimum: 45 °C [Staphylococcus aureus]
Cloning: expressed in Escherichia coli [Staphylococcus aureus]
Names used: glutamate-specific serine endopeptidase [Staphylococcus aureus]; VSPase [Staphylococcus aureus]

Craig, M.; Amiri, M.; Holmberg, K. Bacterial protease triggered release of biocides from microspheres with an oily core (2015), Colloids Surf. B Biointerfaces, 127C, 200-205.
Organisms: Staphylococcus aureus
Substrates and products: V8 is a very substrate-specific extracellular endopeptidase that cleaves peptide bonds on the carbonyl side of glutamate and aspartate; Nile Red-dyed microsphere based on polypeptides PLL and PLGA as shell materials + H2O -> Nile Red + degraded microsphere based on polypeptides PLL and PLGA as shell materials
Localisation: extracellular
Subunits: x * 30000, SDS-PAGE
Molecular weight: 30000 Da (x * 30000, SDS-PAGE)
pI: 5.5 (isoelectric focusing)
Names used: endoproteinase V8; glutamyl endopeptidase

Kalyankar, P.; Zhu, Y.; OKeeffe, M.; OCuinn, G.; FitzGerald, R.J. Substrate specificity of glutamyl endopeptidase (GE): hydrolysis studies with a bovine alpha-casein preparation (2013), Food Chem., 136, 501-512.
Organisms: Bacillus licheniformis
Substrates and products: alpha-casein + H2O -> ? (the enzyme is highly specific and hydrolyses the peptide bond predominantly on the carboxy side of Glu residues while hydrolysis on the carboxyl side of Asp residues is also observed. Hydrolysis does not occur while Pro is at the P1' position. In Glu-Glu-X (X equals Arg, Asn, Ile and Ser) and Glu-Glu-Glu-Lys sequences, hydrolysis of Glu-X and Glu-Lys is preferred); N-acetyl-L-Glu-4-nitroanilide + H2O -> N-acetyl-L-Glu + 4-nitroaniline
Purification: phenyl Sepharose 6 column chromatography and HiTrap-CM column chromatography
Names used: Alcalase (commercial preparation containing subtilisin and glutamyl endopeptidase activities)

Zhu, Y.S.; Kalyankar, P.; FitzGerald, R.J. Relative quantitation analysis of the substrate specificity of glutamyl endopeptidase with bovine alpha-caseins (2015), Food Chem., 167, 463-467.
Organisms: Bacillus licheniformis
Natural substrates and products: alpha-casein + H2O -> ? (the enzyme hydrolyses Glu(51)-Tyr(52) and Glu(50)-Glu(51) in Glu(49)-Glu(50)-Glu(51)-Tyr(52) of bovine alphs1-casein)
Substrates and products: benzyloxycarbonyl-Ala-Ala-Phe-Glu-4-nitroanilide + H2O -> benzyloxycarbonyl-Ala-Ala-Phe-Glu + 4-nitroaniline
Purification: phenyl Sepharose column chromatography, and HiTrap-CM column chromatography
Names used: Alcalase (commercial preparation containing subtilisin and glutamyl endopeptidase activities)

Kalyankar, P.; Zhu, Y.; OCuinn, G.; FitzGerald, R.J. Investigation of the substrate specificity of glutamyl endopeptidase using purified bovine beta-casein and synthetic peptides (2013), J. Agric. Food Chem., 61, 3193-3204.
Organisms: Bacillus licheniformis
Substrates and products: beta-casein + H2O -> ? (the enzyme is highly specific and hydrolyzes peptide bonds in beta-casein predominantly on the carboxy-terminal of Glu and Asp. Pro residues are not preferred, while Met is poorly preferred at the P1' position. Glu-Met hydrolysis is less preferred in comparison to Asp-Met hydrolysis)

Liu, F.; Zhao, Z.S.; Ren, Y.; Cheng, G.; Tang, X.F.; Tang, B. Autocatalytic activation of a thermostable glutamyl endopeptidase capable of hydrolyzing proteins at high temperatures (2016), Appl. Microbiol. Biotechnol., 100, 10429-10441 .
Organisms: Thermoactinomyces sp. CDF
Protein: CCTCC AB206328
Natural substrates and products: the enzyme specifically hydrolyzes peptide bonds formed by alpha-carboxyl groups of Glu and Asp residues. Glu-Xaa bonds are cleaved much more efficiently than Asp-Xaa bonds
Substrates and products: azocasein + H2O -> ?; beta-casein + H2O -> ?; Bovine serum albumin + H2O -> ?; ovalbumin + H2O -> ?; Oxidized insulin B-chain + H2O -> ? (cleavage occurs at Glu13-Ala14 and Glu21-Arg22)
Metals and ions: Ca2+ (Ca2+ contributes to the thermostability of the enzyme); Cu2+ (strong inhibition); the enzyme activity is not affected by Ca2+ and Mg2+; Zn2+ (strong inhibition)
Inhibitors (-): EDTA (partial inhibition); phenylmethylsulfonyl fluoride (partial inhibition); SDS (partial inhibition. The enzyme is resistant to the SDS treatment in the presence of 10 mM CaCl2)
Variants: S168C (the mutant does not show proteolytic and azocaseinolytic activity)
Subunits: x * 26000, SDS-PAGE
pH optimum: 8.5
pH range: 6-10 (the mature form has high azocaseinolytic activity over a broad pH range of pH 6.0-10.0)
Temperature optimum: 85 °C
Thermal stability: 60-70 °C (in the presence of 10 mM CaCl2, the enzyme does not show loss of activity after incubation at 60°C for 6 h and retains approximately 90% of its original activity after incubation at 70°C for 6 h)
Cloning: a proform that contains a 61-amino acid N-terminal propeptide and a 218-amino acid mature domain are expressed in Escherichia coli BL21(DE3) cells
Purification: Ni2+-charged chelating Sepharose column chromatography and Superdex S200 gel filtration
Names used: GSE

Elmwall, J.; Kwiecinski, J.; Na, M.; Ali, A.A.; Osla, V.; Shaw, L.N.; Wang, W.; Saevman, K.; Josefsson, E.; Bylund, J.; Jin, T.; Welin, A.; Karlsson, A. Galectin-3 is a target for proteases involved in the virulence of Staphylococcus aureus (2017), Infect. Immun., 85, e00177-17 .
Organisms: Staphylococcus aureus, Staphylococcus aureus NCTC 8325
Protein: sspA (Q2FZL2) [Staphylococcus aureus, Staphylococcus aureus NCTC 8325]
Substrates and products: the enzyme shows little or no degradation of galectin-3 [Staphylococcus aureus, Staphylococcus aureus NCTC 8325]
Names used: glutamyl endopeptidase [Staphylococcus aureus]; Sspa [Staphylococcus aureus]; V8 protease [Staphylococcus aureus]